TNAP function is linked to PLP/cofactor, neurotrophic factor and myelin synthesis
Tissue-Nonspecific Alkaline Phosphatase—A Gatekeeper of Physiological Conditions in Health and a Modulator of Biological Environments in Disease. Daniel Liedtke, et al. Biomolecules. 2020 Dec;10(12):1648. PMC7763311, F4

TNAP function is linked to PLP/cofactor, neurotrophic factor and myelin synthesis. (A) TNAP’s influence on the GABA synthesis. (B) TNAP’s role in the catecholamine and serotonin synthesis. (C) TNAP’s impact on purinergic signaling. (D) TNAP’s role in the myelin synthesis pathway. HTP: 5-hydroxytryptophan, AADC: aromatic L-amino acid decarboxylase, ATP/ADP/AMP: adenosine tri-/di-/monophosphate, BBB: blood–brain barrier, GABA: gamma-aminobutyric acid, GAD: glutamate decarboxylase, L-DOPA: levodopa, PDXK: pyridoxal kinase, PLP: pyridoxal-5′-phosphate, TNAP: tissue-nonspecific alkaline phosphatase.
